3',5'-nucleoside bisphosphate phosphatase
Rhea reaction RHEA:43532

Enzyme classification: EC 3.1.3.97, 3',5'-nucleoside bisphosphate phosphatase
Equation: a ribonucleoside 3',5'-bisphosphate + H2O = a ribonucleoside 5'-phosphate + phosphate
Left side:
- a ribonucleoside 3',5'-bisphosphate [nucleoside 3',5'-bisphosphate(4−)]: CHEBI:83402; formula C5H7O10P2R, charge -4; SMILES *[C@@H]1O[C@H](COP(=O)([O-])[O-])[C@@H](OP(=O)([O-])[O-])[C@H]1O
- H2O [water]: CHEBI:15377; formula H2O, charge 0; SMILES O
Right side:
- a ribonucleoside 5'-phosphate [nucleoside 5'-monophosphate(2−)]: CHEBI:58043; formula C5H8O7PR, charge -2; SMILES [1*][C@@H]1O[C@H](COP(=O)([O-])[O-])[C@@H](O)[C@H]1O
- phosphate [hydrogenphosphate]: CHEBI:43474; formula HO4P, charge -2; SMILES O=P([O-])([O-])O
Reaction SMILES (left to right): *[C@@H]1O[C@H](COP(=O)([O-])[O-])[C@@H](OP(=O)([O-])[O-])[C@H]1O.[H]O[H]>>[1*][C@@H]1O[C@H](COP(=O)([O-])[O-])[C@@H](O)[C@H]1O.O=P([O-])([O-])O
Status: approved, chemically balanced.
Gene Ontology function: GO:0097657 3',5'-nucleotide bisphosphate phosphatase activity
Cross-references: MetaCyc RXN-16009; KEGG R11188
General form of 1 reaction(s):
- adenosine 3',5'-bisphosphate + H2O = AMP + phosphate (RHEA:10040)

Enzymes curated in Swiss-Prot (4 proteins, 4 organisms):
- Chromobacterium violaceum (strain ATCC 12472 / DSM 30191 / JCM 1249 / CCUG 213 / NBRC 12614 / NCIMB 9131 / NCTC 9757 / MK): CV_1693, 3',5'-nucleoside bisphosphate phosphatase (Q7NXD4; experimental; PMID:24401123)
- Escherichia coli (strain K12): rnm, 5'-3' exoribonuclease Rnm (P77766; experimental; PMID:25871919)
- Haemophilus influenzae (strain ATCC 51907 / DSM 11121 / KW20 / Rd): HI_1400, 5'-3' exoribonuclease (P44176; by similarity)
- Salmonella typhimurium (strain LT2 / SGSC1412 / ATCC 700720): rnm, 5'-3' exoribonuclease Rnm (O54453; by similarity)

Literature: PMID:25871919, PMID:24401123
